Heme O biosynthesis in Wolbachia pipientis subsp. Culex pipiens (strain wPip)

Class: Porphyrin-containing compound metabolism

Sub-pathway: heme O from protoheme
Step 1 of 1: Protoheme IX farnesyltransferase, gene ctaB (WP0081), UniProt B3CN58, EC 2.5.1.141
  heme b + (2E,6E)-farnesyl diphosphate + H2O = Fe(II)-heme o + diphosphate [RHEA:28070]
  Location: Cell membrane; Multi-pass membrane protein
  Evidence for the pathway: by sequence model
